Subunit: KCNK1
Organism: Homo sapiens

Complexes listed under this subunit:
1. KCNK1 x4 [PDB; PDB:3ukm]